# S-arrestin
KEGG ortholog K19627
Symbol: SAG

[Pathways]
- Phototransduction (map04744)

[Diseases]
- Retinitis pigmentosa (H00527)
- Congenital stationary night blindness (H00787)

[Genes in model organisms]
- Homo sapiens (human): SAG
- Mus musculus (house mouse): Sag
- Rattus norvegicus (rat): Sag
- Danio rerio (zebrafish): saga

[Cross-references]
- GO: 0004864

[References]
- Chatterjee D et al. Influence of Arrestin on the Photodecay of Bovine Rhodopsin. Angew Chem Int Ed Engl 54:13555-60 (2015) doi:10.1002/anie.201505798
- Gurevich VV et al. The functional cycle of visual arrestins in photoreceptor cells. Prog Retin Eye Res 30:405-30 (2011) doi:10.1016/j.preteyeres.2011.07.002
- Kim M et al. Robust self-association is a common feature of mammalian visual arrestin-1. Biochemistry 50:2235-42 (2011) doi:10.1021/bi1018607
